Curated chemical-gene interactions, Comparative Toxicogenomics Database
Organism: organism not stated

Interactions in context:
- the compound affects the reaction [ESR1 protein binds to NCOA2 protein] (PMID 16546889)
- the compound metabolite affects the reaction [ESR1 protein binds to NCOA2 protein] (PMID 16546889)

Compound: oxybenzone (MeSH C005290)
